Phosphoglycerate kinase (pgk, b2926, UniProt P0A799)

Organism: Escherichia coli K-12 MG1655
EC: 2.7.2.3
Location: Cytoplasm
General function: Involved in phosphoglycerate kinase activity
Specific function: ATP + 3-phospho-D-glycerate = ADP + 3-phospho- D-glyceroyl phosphate

Reactions
Glyceric acid 1,3-biphosphate + Adenosine diphosphate + ADP => Adenosine triphosphate + 3-Phosphoglyceric acid + 3-Phosphoglycerate
3-Phosphoglyceric acid + Adenosine triphosphate + 3-Phosphoglycerate => Adenosine diphosphate + Glyceric acid 1,3-biphosphate + ADP
3-Phosphoglyceric acid + Adenosine triphosphate + 3-Phosphoglycerate => 3-phospho-D-glyceroyl phosphate + Adenosine diphosphate + ADP

Pathways
Carbon fixation in photosynthetic organisms (ec00710); Glycolysis / Gluconeogenesis (ec00010); Metabolic pathways (eco01100); Microbial metabolism in diverse environments (ec01120)

Metabolites
3-Phospho-D-glycerate; 3-phospho-D-glyceroyl phosphate; 3-Phosphoglycerate; Adenosine triphosphate; ADP; Glyceric acid 1,3-biphosphate

Gene Ontology
Function: catalytic activity; kinase activity; phosphoglycerate kinase activity; transferase activity; transferase activity, transferring phosphorus-containing groups
Process: alcohol metabolic process; glucose catabolic process; glucose metabolic process; glycolysis; hexose metabolic process; metabolic process; monosaccharide metabolic process; small molecule metabolic process

References
PMID 2546007, PMID 9278503, PMID 16738553, PMID 9298646, PMID 9600841, PMID 18723842